Vitamin A Metabolism in Homo sapiens
Subsystem of RECON1, a genome-scale metabolic model of Homo sapiens. It holds 35 reactions and 15 genes.

1. Beta-Carotene dioxygenase (BCDO), EC 1.14.99.36, 1.13.11.63
   Beta-Carotene + O2 → 2 All-trans-Retinal  (cytosol)
   Genes: BCO1
   Rhea 32890, 32888; KEGG R00032; MetaNetX MNXR96222

2. Retinal dehydrogenase (RADH), EC 1.2.1.36
   H2O + NAD+ + All-trans-Retinal ⇌ 2 H+ + NADH + Retinoate  (cytosol)
   Rhea 42083, 42082; KEGG R02123; MetaNetX MNXR103412

3. 4-oxo-retinoic acid formation (oxidation) (ORETNF)
   O2 + 2 Retinoate → 2 4-oxo-retonoic acid  (cytosol)
   MetaNetX MNXR102210

4. 13-cis-4-oxo-retinoic acid isomerase (RAI4)
   4-oxo-retonoic acid ⇌ 13-cis-oxo-retinoic acid  (cytosol)
   MetaNetX MNXR103425

5. Retinal dehydrogenase (NADPH) (RADH2)
   H2O + NADP+ + All-trans-Retinal ⇌ 2 H+ + NADPH + Retinoate  (cytosol)
   MetaNetX MNXR103413

6. Retinoic acid hydroxylation (P450) (RAHY), EC 1.14.14.1
   H+ + NADPH + O2 + Retinoate → H2O + 4 hydroxy retinoic acid + NADP+  (cytosol)
   MetaNetX MNXR103421

7. 13-cis-retinoic acid isomerase (RAI3)
   Retinoate ⇌ 13-cis-retinoate  (cytosol)
   Genes: GSTM1 or GSTM1
   MetaNetX MNXR103424

8. 13-cis-4-oxo-retinoic acid formation (oxidation) (ORETNF2)
   2 13-cis-retinoate + O2 → 2 13-cis-oxo-retinoic acid  (cytosol)
   MetaNetX MNXR102211

9. Retinal dehydrogenase (RADH3)
   H2O + NAD+ + Cis-13-retinal ⇌ 13-cis-retinoate + 2 H+ + NADH  (cytosol)
   MetaNetX MNXR103414

10. Retinal dehydrogenase (NADPH) (RADH4)
   H2O + NADP+ + Cis-13-retinal ⇌ 13-cis-retinoate + 2 H+ + NADPH  (cytosol)
   MetaNetX MNXR103415

11. Retinoyl CoA formation (RETNCOA)
   ATP + CoA + Retinoate → AMP + Diphosphate + Retncoa c  (cytosol)
   MetaNetX MNXR104008

12. Retinal isomerase (11-cis) (RAI1), EC 5.2.1.3
   All-trans-Retinal ⇌ 11-cis-Retinal  (cytosol)
   Rhea 24124, 24127; KEGG R02126; MetaNetX MNXR103422

13. Retinol dehydrogenase (11-cis,NADH) (RDH3), EC 1.1.1.315
   NAD+ + 11-cis-Retinol ⇌ H+ + NADH + 11-cis-Retinal  (cytosol)
   Genes: RDH5
   MetaNetX MNXR96889

14. Retinol dehydrogenase (11-cis,NADPH) (RDH3a), EC 1.1.1.-
   NADP+ + 11-cis-Retinol ⇌ H+ + NADPH + 11-cis-Retinal  (cytosol)
   Genes: RDH14 or RDH12 or RDH11 or SDR16C5 or RDH13
   MetaNetX MNXR96890

15. Retinal isomerase (9-cis) (RAI2)
   All-trans-Retinal ⇌ Cis-9-retinal  (cytosol)
   MetaNetX MNXR103423

16. Retinol dehydrogenase (9-cis,NADH) (RDH2), EC 1.1.1.315
   NAD+ + 9-cis-retinol ⇌ H+ + NADH + Cis-9-retinal  (cytosol)
   Genes: RDH5
   MetaNetX MNXR103441

17. Retinol dehydrogenase (9-cis,NADPH) (RDH2a), EC 1.1.1.-
   NADP+ + 9-cis-retinol ⇌ H+ + NADPH + Cis-9-retinal  (cytosol)
   Genes: RDH11 or SDR16C5 or RDH13 or RDH8 or RDH12 or RDH14
   MetaNetX MNXR103442

18. Retinol dehydrogenase (all-trans) (RDH1), EC 1.1.1.105, 1.1.1.1
   NAD+ + All-trans-Retinol ⇌ H+ + NADH + All-trans-Retinal  (cytosol)
   Genes: RDH5 or RDH16
   Rhea 48488, 48491; KEGG R02124; MetaNetX MNXR103439

19. Retinol dehydrogenase (all-trans,NADPH) (RDH1a), EC 1.1.1.300, 1.1.1.-
   NADP+ + All-trans-Retinol ⇌ H+ + NADPH + All-trans-Retinal  (cytosol)
   Genes: RDH11 or RDH10 or RDH13 or RDH8 or RDH12 or RDH14 or SDR16C5
   Rhea 25034, 25033; KEGG R08379; MetaNetX MNXR103440

20. Retinyl ester hydrolase (9-cis), extracellular (RETH1e)
   Fatty acid 9-cis-retinol + H2O → R total 2 position + H+ + 9-cis-retinol  (extracellular space)
   MetaNetX MNXR138787

21. Retinyl ester hydrolase (11-cis), extracellular (RETH2e)
   Fatty acid 11-cis-retinol + H2O → R total 2 position + H+ + 11-cis-Retinol  (extracellular space)
   MetaNetX MNXR138788

22. Retinyl ester hydrolase, extracellular (RETHe)
   H2O + Fatty acid retinol → R total 2 position + H+ + All-trans-Retinol  (extracellular space)
   MetaNetX MNXR138786

23. UDP-glucuronosyltransferase 1-10 precursor, microsomal (UGT1A5r), EC 2.4.1.17
   Retinoate + UDP-D-glucuronate → Retinoyl glucuronide + UDP  (endoplasmic reticulum)
   Genes: UGT1A10 or UGT1A8
   MetaNetX MNXR105100

24. UDP-glucuronosyltransferase 1-10 precursor, microsomal (13-cis) (UGT1A5r2)
   13-cis-retinoate + UDP-D-glucuronate → 13-cis-retinoyl glucuronide + UDP  (endoplasmic reticulum)
   Genes: UGT1A10 or UGT1A8
   MetaNetX MNXR105101

25. Lecithin retinol acyltransferase (LRAT)
   Phosphatidylcholine (homo sapiens) + All-trans-Retinol → Lysophosphatidylcholine (homo sapiens) + Fatty acid retinol  (cytosol)
   Genes: LRAT
   MetaNetX MNXR101235

26. Retinyl ester hydrolase (RETH)
   H2O + Fatty acid retinol → R total 2 position + H+ + All-trans-Retinol  (cytosol)
   Genes: PNPLA4
   MetaNetX MNXR138786

27. Retinol acyltransferase (RETFA)
   Rtotal2coa c + All-trans-Retinol → CoA + Fatty acid retinol  (cytosol)
   MetaNetX MNXR103995

28. Retinol isomerase (11-cis) (RETI1), EC 5.2.1.7
   All-trans-Retinol ⇌ 11-cis-Retinol  (cytosol)
   MetaNetX MNXR104002

29. Lecithin retinol acyltransferase (11-cis) (LRAT1)
   Phosphatidylcholine (homo sapiens) + 11-cis-Retinol → Fatty acid 11-cis-retinol + Lysophosphatidylcholine (homo sapiens)  (cytosol)
   MetaNetX MNXR101236

30. Retinyl ester hydrolase (11-cis) (RETH2)
   Fatty acid 11-cis-retinol + H2O → R total 2 position + H+ + 11-cis-Retinol  (cytosol)
   MetaNetX MNXR138788

31. Retinol isomerase (9-cis) (RETI2)
   All-trans-Retinol ⇌ 9-cis-retinol  (cytosol)
   MetaNetX MNXR104003

32. Lecithin retinol acyltransferase (9-cis) (LRAT2)
   Phosphatidylcholine (homo sapiens) + 9-cis-retinol → Fatty acid 9-cis-retinol + Lysophosphatidylcholine (homo sapiens)  (cytosol)
   MetaNetX MNXR101238

33. Retinyl ester hydrolase (9-cis) (RETH1)
   Fatty acid 9-cis-retinol + H2O → R total 2 position + H+ + 9-cis-retinol  (cytosol)
   MetaNetX MNXR138787

34. Retinol isomerase (13-cis) (RETI3)
   All-trans-Retinol ⇌ Cis-13-retinol  (cytosol)
   MetaNetX MNXR104004

35. Retinol dehydrogenase (13-cis,NADH) (RDH4)
   NAD+ + Cis-13-retinol ⇌ H+ + NADH + Cis-13-retinal  (cytosol)
   Genes: RDH5
   MetaNetX MNXR103443

Genes: BCO1, LRAT, GSTM1, RDH5, RDH16, RDH11, RDH10, RDH13, RDH8, RDH12, RDH14, SDR16C5, PNPLA4, UGT1A10, UGT1A8